Regulator: RNA Polymerase I
Type: complex
Organism: Homo sapiens
Identifier: SIGNOR-C390
Members: POLR1C, POLR1G, POLR1A, POLR1D, POLR1D, POLR2E, POLR2H, POLR2K, POLR2F, POLR2L, POLR1F, POLR1E, POLR1B, POLR1H

Targets:
RNA Polymerase I (complex) up-regulates rRNA_transcription (phenotype) (indirect). PMID 22260999
RNA Polymerase I (complex) up-regulates the quantity of ribosomal RNA (small molecule) by chemical modification. PMID 22260999